Data on one enzyme class from the literature (BRENDA)
Reaction: geraniol = (3S)-linalool
Natural substrates and products in Castellaniella defragrans: geraniol <=> linalool [Brodkorb 2010]
Substrates and products in Castellaniella defragrans: geraniol <=> linalool (the aerobically purified enzyme is anaerobically activated in the presence of 2 mM dithiothreitol. The enzyme catalyses in vitro the reaction in both directions depending on the thermodynamic driving forces) [Brodkorb 2010]
Cofactors in Castellaniella defragrans: contains no prosthetic group [Brodkorb 2010]
Activators (+) in Castellaniella defragrans: dithiothreitol (the aerobically purified enzyme is anaerobically activated in the presence of 2 mM dithiothreitol) [Brodkorb 2010]; the enzyme requires dithiothreitol as a reducing agent and an oxygen free microenvironment (less than 1% (v/v)) for the dehydration of linalool [Brodkorb 2010]; S-adenosyl-L-methionine (40 mM, 2fold activation) [Brodkorb 2010]
Inhibitors (-) in Castellaniella defragrans: not inhibited by 10% (v/v) DMSO. EDTA (5 mM) does not affect the enzyme activity [Brodkorb 2010]; O2 (the enzyme requires dithiothreitol as a reducing agent and an oxygen free microenvironment (less than 1% (v/v)) for the dehydration of linalool) [Brodkorb 2010]; Ti(III)citrate (1 mM, complete inhibition) [Brodkorb 2010]
KM in Castellaniella defragrans: 0.5 mM for geraniol (pH 9.0, 35°C) [Brodkorb 2010]
Post-translational modification in Castellaniella defragrans: proteolytic modification (precursor protein with a signal peptide for a periplasmic location) [Brodkorb 2010]
Subunits in Castellaniella defragrans: tetramer (4 * 40000, SDS-PAGE) [Brodkorb 2010]
Molecular weight in Castellaniella defragrans: 40000 Da (4 * 40000, SDS-PAGE) [Brodkorb 2010]; 160000 Da (gel filtration) [Brodkorb 2010]
Temperature optimum in Castellaniella defragrans: 35 °C (assay at) [Brodkorb 2010]
Cloning in Castellaniella defragrans: expression in Escherichia coli [Brodkorb 2010]
Natural substrates and products in Castellaniella defragrans 65Phen: geraniol <=> linalool [Brodkorb 2010]
Substrates and products in Castellaniella defragrans 65Phen: geraniol <=> linalool (the aerobically purified enzyme is anaerobically activated in the presence of 2 mM dithiothreitol. The enzyme catalyses in vitro the reaction in both directions depending on the thermodynamic driving forces) [Brodkorb 2010]

Enzyme: EC 5.4.4.4: geraniol isomerase.
Class: Isomerases > Intramolecular transferases > Transferring hydroxy groups
MetaCyc pathways: beta myrcene degradation
Protein in Castellaniella defragrans: ldi (E1XUJ2) [Brodkorb 2010]
Protein in Castellaniella defragrans 65Phen: ldi (E1XUJ2) [Brodkorb 2010]

References:
[Brodkorb 2010] Brodkorb, D.; Gottschall, M.; Marmulla, R.; Lüddeke, F.; Harder, J. Linalool dehydratase-isomerase, a bifunctional enzyme in the anaerobic degradation of monoterpenes (2010), J. Biol. Chem., 285, 30436-30442.